Text mining of the figure suggests these Homo sapiens genes: PEPC, LPA, PC

Caption: Schematic representation of the TAG biosynthetic pathway in plants. (GAPC, glyceraldehyde-3-phosphate dehydrogenase; PEPC, phosphoenolpyruvate carboxylase; DHAP, dihydroxyacetone phosphate; GPDH, Glycerol-3-phosphate dehydrogenase; G3P, glycerol-3-phosphate; A-CoA, acetyl-CoA; ACC, acetyl-CoA carboxylase; GPAT, glycerol-3-phosphate acyltransferase; LPA, lysophosphatidic acid; DGAT, diacylglycerol acyltransferase; PC, phatidylcholine; PDAT, phospholipid diacylglycerol acyltransferase; TAG, triacylglycerol). Dash lines represent transmembrane transport.
Paper: Mining of Potential Gene Resources for Breeding Nutritionally Improved Maize. Quancan Hou, et al. Plants (Basel). 2022 Mar;11(5):627. PMC8912576, F2
Pathway figure: Mining of Potential Gene Resources for Breeding Nutritionally Improved Maize
